L-arabinose degradation via L-arabinitol in Arthroderma otae (strain ATCC MYA-4605 / CBS 113480) (Microsporum canis)

Class: Carbohydrate degradation

Sub-pathway: D-xylulose 5-phosphate from L-arabinose (fungal route)
Step 4 of 5: Probable D-xylulose reductase A, gene xdhA, UniProt C5FTT1, EC 1.1.1.9
  xylitol + NAD(+) = D-xylulose + NADH + H(+) [RHEA:20433]
  Cofactors: Zn(2+)
